Candidate Homo sapiens genes, from OCR of the figure and alias matching: RUNX1, RUNX2, RUNX3

Caption: Illustration of contributing factors of the signaling pathway for DDR1 in human adipose-derived MSC (A), (B), (C), which generated using ReactomeFIPlugIn in Cytoscape (B and C—enlarged parts of the image A). The obtained results are presented as part of Reactfoam according to the cellular function using a false discovery rate (FDR) scalebar (p-value ranging from 0–0.05)
Paper: Extracellular matrix-induced signaling pathways in mesenchymal stem/stromal cells. Ekaterina Sergeevna Novoseletskaya, et al. Cell Commun Signal. 2023;21(19):244. PMC10507829, F4
Pathway figure: Illustration of contributing factors of the signaling pathway for DDR1 in human adipose-derived MSC (A), (B), (C), which generated using ReactomeFIPlugIn in Cytoscape (B and C—enlarged parts of the image A)
